A drug

## Properties
Formula: C11H16N2O8
Exact mass: 304.0907
Mol weight: 304.25

## Efficacy
Antiallergic

This drug is Spaglumic acid (INN).
KEGG drug D07374

## Classification
Anatomical Therapeutic Chemical (ATC) classification > R RESPIRATORY SYSTEM > R01 NASAL PREPARATIONS > R01A DECONGESTANTS AND OTHER NASAL PREPARATIONS FOR TOPICAL USE > R01AC Antiallergic agents, excl. corticosteroids > R01AC05 Spaglumic acid
Anatomical Therapeutic Chemical (ATC) classification > S SENSORY ORGANS > S01 OPHTHALMOLOGICALS > S01G DECONGESTANTS AND ANTIALLERGICS > S01GX Other antiallergics > S01GX03 Spaglumic acid

## Comment
ATC code: R01AC05 S01GX03

## Cross-references
CAS: 4910-46-7
PubChem: 51091710
LigandBox: D07374
J-GLOBAL: J8.783A
